Pathway: FoxO signaling pathway
KEGG reference pathway map04068
Class: Environmental Information Processing > Signal transduction

The forkhead box O (FOXO) family of transcription factors regulates the expression of genes in cellular physiological events including apoptosis, cell-cycle control, glucose metabolism, oxidative stress resistance, and longevity. A central regulatory mechanism of FOXO proteins is phosphorylation by the serine-threonine kinase Akt/protein kinase B (Akt/PKB), downstream of phosphatidylinositol 3-kinase (PI3K), in response to insulin or several growth factors. Phosphorylation at three conserved residues results in the export of FOXO proteins from the nucleus to the cytoplasm, thereby decreasing expression of FOXO target genes. In contrast, the stress-activated c-Jun N-terminal kinase (JNK) and the energy sensing AMP-activated protein kinase (AMPK), upon oxidative and nutrient stress stimuli phosphorylate and activate FoxOs. Aside from PKB, JNK and AMPK, FOXOs are regulated by multiple players through several post-translational modifications, including phosphorylation, but also acetylation, methylation and ubiquitylation.

Interactions and regulation:
TGFB1/TGFB2/TGFB3 activates TGFBR1/TGFBR2.
TGFBR1/TGFBR2 activates SMAD3.
ADP activates STK11.
STK11 activates PRKAA/PRKAB/PRKAG and FOXO1 group (FOXO1, FOXO3, FOXO4, FOXO6) by phosphorylation.
PRKAA/PRKAB/PRKAG activates FOXO1 group by phosphorylation.
AMP activates STK11.
SMAD4 activates SMAD3.
JNK activates FOXO1 group by phosphorylation.
STK4 activates FOXO1 group by phosphorylation.
NLK inhibits FOXO1 group by phosphorylation.
IGF1 activates IGF1R.
IGF1R activates IRS1 group (IRS1, IRS2, IRS3, IRS4).
IRS1 group activates PIK3CA_B_D/PIK3R1_2_3.
PIK3CA_B_D/PIK3R1_2_3 activates Phosphatidylinositol-3,4,5-trisphosphate.
Phosphatidylinositol-3,4,5-trisphosphate activates PDPK1.
PDPK1 activates IKBKA/IKBKB, AKT and SGK1/SGK2/SGK3 by phosphorylation.
SGK1/SGK2/SGK3 inhibits FOXO1 group by phosphorylation.
AKT activates IKBKA/IKBKB by phosphorylation.
AKT inhibits FOXO1 group by phosphorylation.
IKBKA/IKBKB inhibits FOXO1 group by phosphorylation.
IKBKA/IKBKB inhibits PTEN.
PTEN inhibits Phosphatidylinositol-3,4,5-trisphosphate by dephosphorylation.
INS activates INSR.
INSR activates IRS1 group.
SETD7 inhibits FOXO1 group by methylation.
L-Glutamate activates GRM1.
GRM1 binds HOMER and AGAP2.
HOMER indirectly activates PIK3CA_B_D/PIK3R1_2_3.
AGAP2 indirectly activates PIK3CA_B_D/PIK3R1_2_3.
IL6 indirectly activates STAT3.
STAT3 activates FOXO1 group.
IL10 indirectly activates STAT3.
CSNK1E activates FOXO1 group by phosphorylation.
P38 activates FOXO1 group by phosphorylation.
CDK2 inhibits FOXO1 group by phosphorylation.
PRMT1 activates FOXO1 group by methylation.
USP7 inhibits FOXO1 group.
FOXO1 group induces expression of CCNB1/CCNB2/CCNB3, CCND1/CCND2, CCNG2, CDKN2B, CDKN2D, CDKN1A, CDKN1B, RBL2, PLK1 group (PLK1, PLK2, PLK3, PLK4), GADD45, TNFSF6, BCL2L11, TNFSF10, BCL6, BNIP3, ATG12, GABARAP, katE, SOD2, ATM, pckA, G6PC, IL7R, KLF2, S1PR1/S1PR4, RAG1/RAG2, FBXO25_32 and DEPP1.
EGF activates EGFR.
EGFR activates GRB2.
GRB2 activates SOS.
SOS activates HRAS/KRAS/NRAS.
HRAS/KRAS/NRAS activates BRAF/RAF1/ARAF.
BRAF/RAF1/ARAF activates MAP2K1/MAP2K2 by phosphorylation.
MAP2K1/MAP2K2 activates ERK by phosphorylation.
ERK inhibits FOXO1 group by phosphorylation.

Orthologs on the map:
phosphatidylinositol-4,5-bisphosphate 3-kinase catalytic subunit alpha/beta/delta (PIK3CA_B_D, K00922) [EC 2.7.1.153]: human PIK3CA, PIK3CB, PIK3CD, PIK3CG
glucose-6-phosphatase (G6PC, K01084) [EC 3.1.3.9]: human G6PC1, G6PC2, G6PC3
phosphatidylinositol-3,4,5-trisphosphate 3-phosphatase and dual-specificity protein phosphatase PTEN (PTEN, K01110) [EC 3.1.3.16, 3.1.3.48, 3.1.3.67]: human PTEN; budding yeast TEP1
phosphoenolpyruvate carboxykinase (GTP) (pckA, PCK, K01596) [EC 4.1.1.32]: human PCK1, PCK2
cyclin-dependent kinase 2 (CDK2, K02206) [EC 2.7.11.22]: human CDK2
phosphoinositide-3-kinase regulatory subunit alpha/beta/delta (PIK3R1_2_3, K02649): human P3R3URF-PIK3R3, PIK3R5, PIK3R1, PIK3R2, PIK3R3
GTPase HRas (HRAS, K02833): human HRAS
son of sevenless (SOS, K03099): human SOS1, SOS2; budding yeast CDC25
catalase (katE, CAT, K03781) [EC 1.11.1.6]: human CAT; budding yeast CTA1, CTT1; E. coli katE
F-box and leucine-rich repeat protein 1 (S-phase kinase-associated protein 2) (SKP2, FBXL1, K03875): human SKP2
sphingosine 1-phosphate receptor 1 (S1PR1, EDG1, K04288): human S1PR1
sphingosine 1-phosphate receptor 4 (S1PR4, EDG6, K04293): human S1PR4
epidermal growth factor (EGF, K04357): human EGF
epidermal growth factor receptor (EGFR, ERBB1, K04361) [EC 2.7.10.1]: human EGFR
growth factor receptor-bound protein 2 (GRB2, K04364): human GRB2
B-Raf proto-oncogene serine/threonine-protein kinase (BRAF, K04365) [EC 2.7.11.1]: human BRAF
RAF proto-oncogene serine/threonine-protein kinase (RAF1, K04366) [EC 2.7.11.1]: human RAF1
mitogen-activated protein kinase kinase 1 (MAP2K1, MEK1, K04368) [EC 2.7.12.2]: human MAP2K1
mitogen-activated protein kinase kinase 2 (MAP2K2, MEK2, K04369) [EC 2.7.12.2]: human MAP2K2
mitogen-activated protein kinase 1/3 (ERK, MAPK1_3, K04371) [EC 2.7.11.24]: human MAPK1, MAPK3; budding yeast FUS3, KSS1
TGF-beta receptor type-2 (TGFBR2, K04388) [EC 2.7.11.30]: human TGFBR2
tumor necrosis factor ligand superfamily member 6 (TNFSF6, FASL, K04389): human FASLG
growth arrest and DNA-damage-inducible protein (GADD45, K04402): human GADD45G, GADD45A, GADD45B
serine/threonine kinase 4 (STK4, MST1, K04411): human STK4
mitogen-activated protein kinase 8/9/10 (c-Jun N-terminal kinase) (JNK, K04440) [EC 2.7.11.24]: human MAPK8, MAPK9, MAPK10
p38 MAP kinase (P38, K04441) [EC 2.7.11.24]: human MAPK14, MAPK11, MAPK13, MAPK12; budding yeast HOG1
RAC serine/threonine-protein kinase (AKT, K04456) [EC 2.7.11.1]: human AKT3, AKT1, AKT2
inhibitor of nuclear factor kappa-B kinase subunit alpha (IKBKA, IKKA, K04467) [EC 2.7.11.10]: human CHUK
nemo like kinase (NLK, K04468) [EC 2.7.11.24]: human NLK
E1A/CREB-binding protein (EP300, CREBBP, K04498) [EC 2.3.1.48]: human CREBBP, EP300
mothers against decapentaplegic homolog 4 (SMAD4, K04501): human SMAD4
G1/S-specific cyclin-D1 (CCND1, K04503): human CCND1
insulin (INS, K04526): human INS
insulin receptor (INSR, CD220, K04527) [EC 2.7.10.1]: human INSR
superoxide dismutase, Fe-Mn family (SOD2, K04564) [EC 1.15.1.1]: human SOD2; budding yeast MRP1, SOD2, RSM26; E. coli sodB, sodA
metabotropic glutamate receptor 1 (GRM1, K04603): human GRM1
TGF-beta receptor type-1 (TGFBR1, ALK5, K04674) [EC 2.7.11.30]: human TGFBR1
cyclin-dependent kinase inhibitor 2B (CDKN2B, P15, K04685): human CDKN2B
signal transducer and activator of transcription 3 (STAT3, K04692): human STAT3
tumor necrosis factor ligand superfamily member 10 (TNFSF10, TRAIL, K04721): human TNFSF10
serine-protein kinase ATM (ATM, TEL1, K04728) [EC 2.7.11.1]: human ATM; budding yeast TEL1
interleukin 7 receptor (IL7R, CD127, K05072): human IL7R
insulin-like growth factor 1 receptor (IGF1R, CD221, K05087) [EC 2.7.10.1]: human IGF1R
interleukin 6 (IL6, K05405): human IL6
interleukin 10 (IL10, CSIF, K05443): human IL10
insulin-like growth factor 1 (IGF1, K05459): human IGF1
G2/mitotic-specific cyclin-B1 (CCNB1, K05868): human CCNB3, CCNB1, CCNB2
3-phosphoinositide dependent protein kinase-1 (PDPK1, K06276) [EC 2.7.11.1]: human PDPK1; budding yeast PKH3, PKH1, PKH2
cyclin-dependent kinase inhibitor 2D (CDKN2D, P19, K06623): human CDKN2D
cyclin-dependent kinase inhibitor 1B (CDKN1B, P27, K06624): human CDKN1B
cyclin-dependent kinase inhibitor 1A (CDKN1A, P21, K06625): human CDKN1A
polo-like kinase 1 (PLK1, K06631) [EC 2.7.11.21]: human PLK1
E3 ubiquitin-protein ligase Mdm2 (MDM2, K06643) [EC 2.3.2.27]: human MDM2
insulin receptor substrate 2 (IRS2, K07187): human IRS2
MFS transporter, SP family, solute carrier family 2 (facilitated glucose transporter), member 4 (SLC2A4, GLUT4, K07191): human SLC2A4
5'-AMP-activated protein kinase, catalytic alpha subunit (PRKAA, AMPK, K07198) [EC 2.7.11.31]: human PRKAA1, PRKAA2
5'-AMP-activated protein kinase, regulatory beta subunit (PRKAB, K07199): human PRKAB1, PRKAB2
5'-AMP-activated protein kinase, regulatory gamma subunit (PRKAG, K07200): human PRKAG2, PRKAG3, PRKAG1; budding yeast SNF4
forkhead box protein O1 (FOXO1, K07201): human FOXO1
inhibitor of nuclear factor kappa-B kinase subunit beta (IKBKB, IKKB, K07209) [EC 2.7.11.10]: human IKBKB
serine/threonine-protein kinase 11 (STK11, LKB1, K07298) [EC 2.7.11.1]: human STK11
GTPase KRas (KRAS, KRAS2, K07827): human KRAS; budding yeast RAS2, RAS1
GTPase NRas (NRAS, K07828): human NRAS
ubiquitin-like protein ATG12 (ATG12, K08336): human ATG12; budding yeast ATG12
GABA(A) receptor-associated protein (GABARAP, ATG8, K08341): human GABARAP, GABARAPL2, GABARAPL1; budding yeast ATG8
A-Raf proto-oncogene serine/threonine-protein kinase (ARAF, ARAF1, K08845) [EC 2.7.11.1]: human ARAF
polo-like kinase 2 (PLK2, K08861) [EC 2.7.11.21]: human PLK2
polo-like kinase 3 (PLK3, CNK, K08862) [EC 2.7.11.21]: human PLK3
polo-like kinase 4 (PLK4, K08863) [EC 2.7.11.21]: human PLK4
casein kinase 1, epsilon (CSNK1E, K08960) [EC 2.7.11.1]: human TPTEP2-CSNK1E, CSNK1E
forkhead box protein G (FOXG, K09385): human FOXG1
forkhead box protein O3 (FOXO3, K09408): human FOXO3
cyclin G2 (CCNG2, K10146): human CCNG2
G1/S-specific cyclin-D2 (CCND2, K10151): human CCND2
F-box protein 25/32 (FBXO25_32, K10305): human FBXO32, FBXO25
V(D)J recombination-activating protein 1 (RAG1, K10628) [EC 2.3.2.27]: human RAG1
recombination-activating protein 2 (RAG2, K10988): human RAG2
NAD-dependent protein deacetylase sirtuin 1 (SIRT1, SIR2L1, K11411) [EC 2.3.1.286]: human SIRT1
[histone H3]-lysine4 N-methyltransferase (SETD7, K11431) [EC 2.1.1.364]: human SETD7
type I protein arginine methyltransferase (PRMT1, K11434) [EC 2.1.1.319]: human PRMT1; budding yeast HMT1
ubiquitin carboxyl-terminal hydrolase 7 (USP7, UBP15, K11838) [EC 3.4.19.12]: human USP7; budding yeast UBP15
forkhead box protein O4 (FOXO4, K12358): human FOXO4
serum/glucocorticoid-regulated kinase 1 (SGK1, K13302) [EC 2.7.11.1]: human SGK1
serum/glucocorticoid-regulated kinase 2 (SGK2, K13303) [EC 2.7.11.1]: human SGK2; budding yeast YPK1, YPK2
serum/glucocorticoid-regulated kinase 3 (SGK3, K13304) [EC 2.7.11.1]: human C8orf44-SGK3, SGK3
transforming growth factor beta-1 (TGFB1, K13375): human TGFB1
transforming growth factor beta-2 (TGFB2, K13376): human TGFB2
transforming growth factor beta-3 (TGFB3, K13377): human TGFB3
homer (HOMER, K15010): human HOMER3, HOMER2, HOMER1
BCL2/adenovirus E1B 19 kDa protein-interacting protein 3 (BNIP3, K15464): human BNIP3
B-cell lymphoma 6 protein (BCL6, K15618): human BCL6
insulin receptor substrate 1 (IRS1, K16172): human IRS1
retinoblastoma-like protein 2 (RBL2, K16332): human RBL2
Bcl-2-like protein 11 (BCL2L11, BIM, K16341): human BCL2L11
insulin receptor substrate 3 (IRS3, K17445)
insulin receptor substrate 4 (IRS4, K17446): human IRS4
krueppel-like factor 2 (KLF2, K17845): human KLF2
forkhead box protein O6 (FOXO6, K17847): human FOXO6
Arf-GAP with GTPase, ANK repeat and PH domain-containing protein 2 (AGAP2, K17848): human AGAP2
G2/mitotic-specific cyclin-B2 (CCNB2, K21770): human CCNB2
G2/mitotic-specific cyclin-B3 (CCNB3, K21771): human CCNB3
mothers against decapentaplegic homolog 3 (SMAD3, K23605): human SMAD3
protein DEPP1 (DEPP1, K27679): human DEPP1

Compounds:
ADP (C00008)
AMP (C00020)
L-Glutamate (C00025)
D-Glucose (C00031)
Phosphatidylinositol-3,4,5-trisphosphate (C05981)

Related pathways:
Glycolysis / Gluconeogenesis (map00010)
Citrate cycle (TCA cycle) (map00020)
Oxidative phosphorylation (map00190)
MAPK signaling pathway (map04010)
Cell cycle (map04110)
Ubiquitin mediated proteolysis (map04120)
Autophagy - animal (map04140)
PI3K-Akt signaling pathway (map04151)
Apoptosis (map04210)
TGF-beta signaling pathway (map04350)
JAK-STAT signaling pathway (map04630)
Insulin signaling pathway (map04910)

Cross-references:
GO: 0009267

References:
Glauser DA and Schlegel W. The emerging role of FOXO transcription factors in pancreatic beta cells. J Endocrinol 193:195-207 (2007) doi:10.1677/JOE-06-0191
van der Horst A and Burgering BM. Stressing the role of FoxO proteins in lifespan and disease. Nat Rev Mol Cell Biol 8:440-50 (2007) doi:10.1038/nrm2190
Zhang X et al. Akt, FoxO and regulation of apoptosis. Biochim Biophys Acta 1813:1978-86 (2011) doi:10.1016/j.bbamcr.2011.03.010
Eijkelenboom A and Burgering BM. FOXOs: signalling integrators for homeostasis maintenance. Nat Rev Mol Cell Biol 14:83-97 (2013) doi:10.1038/nrm3507
Daitoku H and Fukamizu A. FOXO transcription factors in the regulatory networks of longevity. J Biochem 141:769-74 (2007) doi:10.1093/jb/mvm104
Hedrick SM. The cunning little vixen: Foxo and the cycle of life and death. Nat Immunol 10:1057-63 (2009) doi:10.1038/ni.1784
Coffer PJ and Burgering BM. Forkhead-box transcription factors and their role in the immune system. Nat Rev Immunol 4:889-99 (2004) doi:10.1038/nri1488
Ro SH et al. FoxOs in neural stem cell fate decision. Arch Biochem Biophys 534:55-63 (2013) doi:10.1016/j.abb.2012.07.017
Maiese K et al. OutFOXOing disease and disability: the therapeutic potential of targeting FoxO proteins. Trends Mol Med 14:219-27 (2008) doi:10.1016/j.molmed.2008.03.002
Hagenbuchner J and Ausserlechner MJ. Mitochondria and FOXO3: breath or die. Front Physiol 4:147 (2013) doi:10.3389/fphys.2013.00147
Maiese K et al. "Sly as a FOXO": new paths with Forkhead signaling in the brain. Curr Neurovasc Res 4:295-302 (2007) doi:10.2174/156720207782446306
Oh HM et al. STAT3 protein interacts with Class O Forkhead transcription factors in the cytoplasm and regulates nuclear/cytoplasmic localization of FoxO1 and FoxO3a proteins in CD4(+) T cells. J Biol Chem 287:30436-43 (2012) doi:10.1074/jbc.M112.359661
Huang H and Tindall DJ. Regulation of FOXO protein stability via ubiquitination and proteasome degradation. Biochim Biophys Acta 1813:1961-4 (2011) doi:10.1016/j.bbamcr.2011.01.007
Greer EL and Brunet A. FOXO transcription factors at the interface between longevity and tumor suppression. Oncogene 24:7410-25 (2005) doi:10.1038/sj.onc.1209086
Seoane J et al. Integration of Smad and forkhead pathways in the control of neuroepithelial and glioblastoma cell proliferation. Cell 117:211-23 (2004) doi:10.1016/S0092-8674(04)00298-3
Yamagata K et al. Arginine methylation of FOXO transcription factors inhibits their phosphorylation by Akt. Mol Cell 32:221-31 (2008) doi:10.1016/j.molcel.2008.09.013
van der Horst A et al. FOXO4 transcriptional activity is regulated by monoubiquitination and USP7/HAUSP. Nat Cell Biol 8:1064-73 (2006) doi:10.1038/ncb1469
Zhang Y et al. FoxO family members in cancer. Cancer Biol Ther 12:253-9 (2011) doi:10.4161/cbt.12.4.15954
Van Der Heide LP et al. The ins and outs of FoxO shuttling: mechanisms of FoxO translocation and transcriptional regulation. Biochem J 380:297-309 (2004) doi:10.1042/BJ20040167
PubMed ids linked to this entry: 15005655, 15084259, 15516968, 16288288, 16964248, 17470511, 17522590, 17569704, 18045156, 18403263, 18951090, 19701188, 21238503, 21440011, 21613825, 22761423, 22902436, 23325358, 23801966
